hsa-miR-4430
Mus musculus, miRTarBase

Content: experimentally tested microRNA to target interactions; genes are those of the organism named

Weak evidence from HITS-CLIP聽, PMID 24038734 (6):
Ang Entpd4 Fbxo6 Igfbp4 Mapk8ip2 Osbpl10
